TOPBP1 and RHNO1 mediate POLQ recruitment to DNA damage sites during mitosis to promote microhomology-mediated end-joining (MMEJ) (Human).
GO-CAM causal activity model. Organism: Homo sapiens.

Activities:
1. protein serine/threonine kinase activity, enabled by PLK1 [direct assay: PMID 37440612]
   happens during: mitotic M phase [PMID 37440612]
   input: RHNO1 [PMID 37440612]
   part of: double-strand break repair via alternative nonhomologous end joining [PMID 37440612]
   directly positively regulates (+) step 2 (RHNO1 chromatin-protein adaptor activity) [direct assay: PMID 37440612]

2. chromatin-protein adaptor activity, enabled by RHNO1 [direct assay: PMID 37440612]
   happens during: mitotic M phase [PMID 37440612]
   input: POLQ [PMID 37440612]
   occurs in: site of double-strand break [PMID 37440612]
   part of: protein localization to site of double-strand break (part of double-strand break repair via alternative nonhomologous end joining) [PMID 37440612]
   directly positively regulates (+) step 5 (POLQ DNA-directed DNA polymerase activity) [direct assay: PMID 37440612]

3. protein serine/threonine kinase activity, enabled by PLK1 [direct assay: PMID 37674080]
   happens during: mitotic M phase [PMID 37674080]
   input: POLQ [PMID 37674080]
   part of: double-strand break repair via alternative nonhomologous end joining [PMID 37674080]
   provides input for step 4 (TOPBP1 chromatin-protein adaptor activity) [direct assay: PMID 37674080]

4. chromatin-protein adaptor activity, enabled by TOPBP1 [direct assay: PMID 37674080]
   happens during: mitotic M phase [PMID 37674080]
   input: POLQ [PMID 37674080]
   occurs in: site of double-strand break [PMID 37674080]
   part of: protein localization to site of double-strand break (part of double-strand break repair via alternative nonhomologous end joining) [PMID 37674080]
   directly positively regulates (+) step 5 (POLQ DNA-directed DNA polymerase activity) [direct assay: PMID 37674080]

5. DNA-directed DNA polymerase activity, enabled by POLQ [direct assay: PMID 25775267]
   happens during: mitotic M phase [PMID 37440612]
   occurs in: site of double-strand break [PMID 37440612]
   part of: double-strand break repair via alternative nonhomologous end joining [PMID 37440612]

Gene products: PLK1, POLQ, RHNO1, TOPBP1